L-valine biosynthesis in Dictyoglomus thermophilum (strain ATCC 35947 / DSM 3960 / H-6-12)

Class: Amino-acid biosynthesis

Sub-pathway: L-valine from pyruvate
Step 2 of 4: Ketol-acid reductoisomerase (NADP(+)), gene ilvC (DICTH_1062), UniProt B5YEF3, EC 1.1.1.86
  (2R)-2,3-dihydroxy-3-methylbutanoate + NADP(+) = (2S)-2-acetolactate + NADPH + H(+) [RHEA:22068]
  (2R,3R)-2,3-dihydroxy-3-methylpentanoate + NADP(+) = (S)-2-ethyl-2-hydroxy-3-oxobutanoate + NADPH + H(+) [RHEA:13493]
  Cofactors: Mg(2+)
  Evidence for the pathway: by sequence model
